Pathway: N-acetylneuraminate degradation
Organism: Salmonella dublin (strain CT_02021853)

Class: Amino-sugar metabolism

Sub-pathway: D-fructose 6-phosphate from N-acetylneuraminate
Step 1 of 5: N-acetylneuraminate lyase, gene nanA (SeD_A3699), UniProt B5FIR8, EC 4.1.3.3
  aceneuramate = aldehydo-N-acetyl-D-mannosamine + pyruvate [RHEA:23296]
  Location: Cytoplasm
  Function: Catalyzes the reversible aldol cleavage of N-acetylneuraminic acid (sialic acid; Neu5Ac) to form pyruvate and N-acetylmannosamine (ManNAc) via a Schiff base intermediate.
  Evidence for the pathway: by sequence model
Step 2 of 5: N-acetylmannosamine kinase, gene nanK (SeD_A3696), UniProt B5FIR5, EC 2.7.1.60
  an N-acyl-D-mannosamine + ATP = an N-acyl-D-mannosamine 6-phosphate + ADP + H(+) [RHEA:23832]
  Function: Catalyzes the phosphorylation of N-acetylmannosamine (ManNAc) to ManNAc-6-P.
  Evidence for the pathway: by sequence model
Step 5 of 5: Glucosamine-6-phosphate deaminase, gene nagB (SeD_A0790), UniProt B5FNB9, EC 3.5.99.6
  alpha-D-glucosamine 6-phosphate + H2O = beta-D-fructose 6-phosphate + NH4(+) [RHEA:12172]
  Regulation: Allosterically activated by N-acetylglucosamine 6-phosphate (GlcNAc6P).
  Function: Catalyzes the reversible isomerization-deamination of glucosamine 6-phosphate (GlcN6P) to form fructose 6-phosphate (Fru6P) and ammonium ion.
  Evidence for the pathway: by sequence model
